Kinetic measurements of one enzymatic reaction
Homo sapiens: enoyl-CoA hydratase (EC 4.2.1.17), ECHS1 (P30084). Source: Clinical, biochemical and metabolic characterisation of a mild form of human short-chain enoyl-CoA hydratase deficiency: significance of increased N-acetyl-S-(2-carboxypropyl)cysteine excretion (PMID 26251176).
  reverse direction; rate law Michaelis-Menten; recombinant; pH 8, 25 °C; Km(3-Methylcrotonyl-CoA) 4.583e-05 M, Vmax 0.000817 mol s^-1 g^-1

Reaction: 3-Hydroxyisovaleryl-CoA <-> H2O + 3-Methylcrotonyl-CoA (SABIO-RK)